Polypeptide chain elongation in Mesomycoplasma hyopneumoniae (strain 232) (Mycoplasma hyopneumoniae)

Class: Protein biosynthesis

Member: Elongation factor P, gene efp (mhp430), UniProt Q600M5
  Location: Cytoplasm
  Function: Involved in peptide bond synthesis. Stimulates efficient translation and peptide-bond synthesis on native or reconstituted 70S ribosomes in vitro. Probably functions indirectly by altering the affinity of the ribosome for aminoacyl-tRNA, thus increasing their reactivity as acceptors for peptidyl transferase.
  Evidence for the pathway: by sequence model
